MNXR202083: reaction in the MetaNetX namespace

Reaction: substance P (MNXM740666) [side 1] = substance P (MNXM740666) [side 2]
Mass and charge balanced. Transport between compartments.

The same reaction in each source database:
- Rhea 74367: substance P(out) = substance P(in)
